Reaction: neocarrabiose + H(+) + sulfate = neocarrabiose sulfate + H2O
Mass and charge balanced.

The same reaction in each source database:
- MetaCyc: neocarrabiose sulfate + H2O => neocarrabiose + sulfate + H+
- ModelSEED: H2O + 3,6-anhydro-alpha-D-galactopyranosyl-(1->3)-4-O-sulfo-D-galactose = Sulfate + H+ + neocarrabiose

Names: RXN-12439.c
EC numbers: 3.1.6; 3.1.6.-
Source identifiers: MetaCyc RXN-12439, ModelSEED rxn22907
MetaNetX MNXR117557
